Icosadienoic acid (cpd16340) in ModelSEED biochemistry

formula C20H35O2, charge -1, mass 307.0; SMILES CCCCC/C=C\C/C=C\CCCCCCCCCC(=O)[O-]; InChIKey XSXIVVZCUAHUJO-HZJYTTRNSA-M

Synonyms: (11Z, 14Z)-eicosa-11,14-dienoate; (11Z,14Z)-Eicosa-11,14-dienoic acid; (11Z,14Z)-Icosa-11,14-dienoic acid; (11Z,14Z)-eicosa-11,14-dienoate; (11Z,14Z)-eicosadienoate; (11Z,14Z)-icosa-11,14-dienoate; (11Z,14Z)-icosadienoate; (11Z,14Z)-icosadienoic acid

KEGG C16525; MetaCyc CPD-13814, CPD-17188, Eicosadienoates; ChEBI 77220

Formed in:
- H2O + (11Z,14Z)-Icosadienoyl-CoA => CoA + H+ + Icosadienoic acid (rxn11725, EC 3.1.2.-)
- H2O + (11Z,14Z)-eicosadienamide => NH3 + Icosadienoic acid (rxn55376)
Consumed in:
- O2 + Icosadienoic acid => (15S)-hydroperoxy-(11Z,13E)-eicosadienoate (rxn55083)